(Kdo)2-lipid A biosynthesis (P. gingivalis) (MetaCyc pathway; reactions matched in BKMS-react)

- Kdo2-lipid IVA acyltransferase (EC 2.3.1.241) [Escherichia coli K-12 lpxL]: palmitoyl-[acp] + alpha-Kdo-(2->4)-alpha-Kdo-(2->6)-lipid IVA (P. gingivalis) = P. gingivalis Kdo2-lipid A (penta-acylated, bis-phosphorylated) + soluble [acyl-carrier protein]
   note: natural substrates, generic, protein
   ids: MetaCyc RXN-22250
-  (EC 3.1.3.M11): P. gingivalis Kdo2-lipid A (penta-acylated, bis-phosphorylated) + H2O = P. gingivalis Kdo2-lipid A (penta-acylated, 4'-dephosphorylated) + phosphate
   note: natural substrates, generic, protein
   ids: MetaCyc RXN-22253
- no enzyme assigned: P. gingivalis Kdo2-lipid A (penta-acylated, 4'-dephosphorylated) + H2O = P. gingivalis Kdo2-lipid A (3-deacylated, 4'-dephosphorylated) + (3R)-3-hydroxyhexadecanoate + H+
   note: natural substrates, generic, protein
   ids: MetaCyc RXN-22251
-  (EC 3.1.1.M23): P. gingivalis Kdo2-lipid A (penta-acylated, 4'-dephosphorylated) + H2O = P. gingivalis Kdo2-lipid A (3'-deacylated, 4'-dephosphorylated) + (3R)-3-hydroxy-13-methyltetradecanoate + H+
   note: natural substrates, generic, protein
   ids: MetaCyc RXN-22252
-  (EC 3.1.3.M10): P. gingivalis Kdo2-lipid A (penta-acylated, 4'-dephosphorylated) + H2O = P. gingivalis Kdo2-lipid A (penta-acylated, non-phosphorylated) + phosphate
   note: natural substrates, generic, protein
   ids: MetaCyc RXN-22273
-  (EC 3.1.3.M10): P. gingivalis Kdo2-lipid A (3'-deacylated, 4'-dephosphorylated) + H2O = P. gingivalis Kdo2-lipid A (3'-deacylated, non-phosphorylated) + phosphate
   note: natural substrates, generic, protein
   ids: MetaCyc RXN-22262
Gene names in square brackets are Swiss-Prot proteins with that EC number.